Text mining of the figure suggests these Homo sapiens genes: GPI, RPS2, BAK1

Caption: Function of NDR1 and other NHLs in PTI and ETI responses. (A) The role of NDR1 in PTI and ETI. NDR1 protein is localized on the plasma membrane. Recognition of PAMPs by PRRs, triggers signal transduction via receptor‐like cytoplasmic kinases (RLCKs). NDR1 and EDS1 are activated dependent (green lines i) or independent (green lines ii) on the MPK3/6 activities, leading to the upregulation of NLRs proteins. In ETI, NDR1 interacts with RIN4, which is associated with RPS2 and RPM1, to facilitate ETI in response to the effectors AvrRpt2 and AvrRpm1 secreted by the bacteria through a type III secretory system (T3SS). This interaction initiates a signalling pathway involving with (red lines iii) or without (red line iv) EDS1 and MPK3/6, to further increase the expression of NLRs. A positive feedback loop (red line v) between downstream MPK3/6 and EDS1 contributes to the sustained activation of MPK3/6. These activated NLRs trigger ETI, which potentiates and restores PTI through upregulation of PTI components. (B) Illustration demonstrating the crucial role of AtNHL3 in regulating callose deposition in response to chitin and flg22 treatment. LysM‐containing GPI‐anchored protein 2 (LYM2) and LysM domain receptor‐like kinase 4 (LYK4) is a membrane‐bound chitin‐triggered plasmodesmal closure protein and a chitin signalling protein, respectively. CPK11 and CPK6 are calcium‐dependent protein Kinases that phosphorylate respiratory Burst oxidase homologue D (RBOHD). Flagellin‐sensing 2 (FLS2) is perceived by flg22 and causes a downstream signal by interacting with BRI1‐associated kinase 1 (BAK1). Activation of calmodulin‐like 41 (CML41) indirectly leads to phosphorylation of RBOHD. RBOHD converts O2 to H2O2. H2O2 then acts to close stomata by facilitating the interaction between Plasmodesmata‐located protein 1/5 (PDLP1/5), AtNHL3, and callose synthase 1 (CALS1), with AtNHL3 acting as a scaffold protein. [Color figure can be viewed at wileyonlinelibrary.com]
Paper: Structure and Functions of NDR1/HIN1‐Like (NHL) Proteins in Plant Development and Response to Environmental Stresses. Victoria Amato, et al. Plant Cell Environ. 2025 Apr 21;48(8). PMC12223711, F3
Pathway figure: Function of NDR1 and other NHLs in PTI and ETI responses
